Risperidone
Meriones unguiculatus, Comparative Toxicogenomics Database, MeSH D018967

Effects on cell and tissue processes:
- Risperidone inhibits the reaction [senktide results in increased positive regulation of locomotion involved in locomotory behavior], in Brain (PMID 18930726)
